Reactions and enzymes of one metabolic pathway
- phosphoethanolamine N-methyltransferase (EC 2.1.1.103) [Arabidopsis thaliana NMT1, NMT2, NMT3]: S-adenosyl-L-methionine + ethanolamine phosphate = S-adenosyl-L-homocysteine + N-methylethanolamine phosphate
   note: natural substrates
   ids: KEGG R02037; MetaCyc 2.1.1.103-RXN; SABIO-RK 2059; BRENDA BR43862
- phosphatidyl-N-methylethanolamine N-methyltransferase (EC 2.1.1.71) [Homo sapiens PEMT; Mus musculus Pemt; Saccharomyces cerevisiae S288C OPI3; Arabidopsis thaliana PLMT]; phosphoethanolamine N-methyltransferase (EC 2.1.1.103) [Arabidopsis thaliana NMT1, NMT2, NMT3]; methylene-fatty-acyl-phospholipid synthase (EC 2.1.1.16); phosphatidylethanolamine N-methyltransferase (EC 2.1.1.17) [Homo sapiens PEMT; Mus musculus Pemt; Saccharomyces cerevisiae S288C CHO2, OPI3]: S-adenosyl-L-methionine + phosphatidyl-N-methylethanolamine = S-adenosyl-L-homocysteine + phosphatidyl-N-dimethylethanolamine
   note: subsequently R01320; natural substrates
   ids: KEGG R03424; MetaCyc 2.1.1.71-RXN; SABIO-RK 3222; BRENDA BR43914
- phosphatidyl-N-methylethanolamine N-methyltransferase (EC 2.1.1.71) [Homo sapiens PEMT; Mus musculus Pemt; Saccharomyces cerevisiae S288C OPI3; Arabidopsis thaliana PLMT]; methylene-fatty-acyl-phospholipid synthase (EC 2.1.1.16); phosphatidylethanolamine N-methyltransferase (EC 2.1.1.17) [Homo sapiens PEMT; Mus musculus Pemt; Saccharomyces cerevisiae S288C CHO2, OPI3]: S-adenosyl-L-methionine + phosphatidyl-N,N-dimethylethanolamine = S-adenosyl-L-homocysteine + phosphatidylcholine
   note: natural substrates
   ids: KEGG R01320; MetaCyc RXN4FS-2; SABIO-RK 1534; BRENDA BS319863
- N-methylphosphoethanolamine cytidylyltransferase (EC 2.7.7.57): CTP + N-methylethanolamine phosphate = diphosphate + CDP-N-methylethanolamine
   note: natural substrates
   ids: KEGG R03375; MetaCyc 2.7.7.57-RXN; BRENDA BR47899
-  (EC 2.7.8); no enzyme assigned: 1,2-Diacyl-sn-glycerol + CDP-N-methylethanolamine <=> Phosphatidyl-N-methylethanolamine + CMP
   note: natural substrates
   ids: MetaCyc RXN4FS-1; SABIO-RK 14715
Gene names in square brackets are Swiss-Prot proteins with that EC number.

Pathway: phosphatidylcholine biosynthesis III (MetaCyc pathway; reactions matched in BKMS-react)